MNXR191433: reaction in the MetaNetX namespace

Reaction: FMNH2 (MNXM1107623) + iron-sulfur protein (MNXM57767) = FMN (MNXM1364148) + a reduced iron-sulfur protein (MNXM5752)
Not balanced or not checked.
Compounds:
- FMNH2 (MNXM1107623; chebi:57618), C17H21N4O9P, charge -2, SMILES CC1=C(C)C=C2C(=C1)NC1=C(NC(=O)NC1=O)N2C[C@H](O)[C@H](O)[C@H](O)COP(=O)([O-])[O-]
- iron-sulfur protein (MNXM57767; chebi:35135)
- FMN (MNXM1364148; chebi:58210), C17H18N4O9P, charge -3, SMILES CC1=C(C)C=C2C(=C1)N=C1C(=O)[N-]C(=O)N=C1N2C[C@H](O)[C@H](O)[C@H](O)COP(=O)([O-])[O-]
- a reduced iron-sulfur protein (MNXM5752; metacycM:FeS-Proteins-Reduced)

The same reaction in each source database:
- MetaCyc FMN-OX-RXN: Red-FMNH2-Flavoproteins + an iron-sulfur protein => Ox-FMN-Flavoproteins + 2 H+ + a reduced iron-sulfur protein
